EB1/MLL
Type: protein
Organism: Homo sapiens
Identifier: Q5UEC6

Curated causal relations that act on it:
- KLHL21 (Kelch-like protein 21) up-regulates the activity of EB1/MLL by binding.
  Evidence (PMID 27641145; Homo sapiens, HeLa cell): Indeed, KLHL21 localizes to FA structures preferentially at the leading edge, and in complex with Cul3, ubiquitylates EB1 within its microtubule-interacting CH-domain. Cells lacking CRL3(KLHL21) activity or expressing a non-ubiquitylatable EB1 mutant protein are unable to migrate and exhibit strong defects in FA dynamics, lamellipodia formation and cortical plasticity. Our study thus reveals an important mechanism to regulate cortical dynamics during cell migration that involves ubiquitylation of EB1 at focal adhesions.
- Cullin 3-RBX1-Skp1 (complex: RBX1, SKP1, CUL3) up-regulates the activity of EB1/MLL by ubiquitination.
  Evidence (PMID 27641145; Homo sapiens, HeLa cell): Indeed, KLHL21 localizes to FA structures preferentially at the leading edge, and in complex with Cul3, ubiquitylates EB1 within its microtubule-interacting CH-domain. Cells lacking CRL3(KLHL21) activity or expressing a non-ubiquitylatable EB1 mutant protein are unable to migrate and exhibit strong defects in FA dynamics, lamellipodia formation and cortical plasticity. Our study thus reveals an important mechanism to regulate cortical dynamics during cell migration that involves ubiquitylation of EB1 at focal adhesions.